NRXN3
Organism: Homo sapiens
Identifier: Q9Y4C0
Protein name: Neurexin-3

Regulation collected from pathway and interaction resources:
NLGN1 (Neuroligin-1) activates NRXN3 [CellPhoneDB, CellTalkDB, Fantom5, HPMR, Ramilowski2015, SIGNOR, Wang, connectomeDB2020, iTALK; PMID 8576240, 18923512]
NLGN2 (Neuroligin-2) activates NRXN3 [CellPhoneDB, CellTalkDB, Fantom5, HPMR, Ramilowski2015, SIGNOR, Wang, connectomeDB2020, iTALK; PMID 8576240, 18923512]
NLGN3 (Neuroligin-3) activates NRXN3 [CellPhoneDB, CellTalkDB, Fantom5, HPMR, HPRD, Ramilowski2015, SIGNOR, Wang, connectomeDB2020, iTALK; PMID 8576240, 18923512]
AFDN (Afadin) acts on NRXN3 [CellTalkDB, Cellinker, Fantom5, HPRD, Ramilowski2015, iTALK; PMID 9707552]
CASK (Peripheral plasma membrane protein CASK) acts on NRXN3 [HPRD, PhosphoPoint; PMID 8786425]
CAV3+DAG1+DMD+DTNA+DTNB+LAMA2+NOS1+SGCA+SGCB+SGCD+SGCG+SNTA1+SNTB1+SNTB2+SNTG1+SNTG2 complex activates NRXN3 [SIGNOR; PMID 11470830]
FGFR4 (Fibroblast growth factor receptor 4) acts on NRXN3 [Cellinker; PMID 32589946]
NLGN4X (Neuroligin-4, X-linked) activates NRXN3 [CellPhoneDB, SIGNOR; PMID 18923512]
NLGN4Y (Neuroligin-4, Y-linked) activates NRXN3 [CellPhoneDB, SIGNOR; PMID 18923512]
NXPH1 (Neurexophilin-1) activates NRXN3 [CellTalkDB, Fantom5, HPMR, Ramilowski2015, SIGNOR, Wang, connectomeDB2020, iTALK; PMID 9856994]
NXPH3 (Neurexophilin-3) activates NRXN3 [CellTalkDB, Fantom5, HPMR, Ramilowski2015, Wang, connectomeDB2020, iTALK; PMID 9856994]
TNFRSF11B (Tumor necrosis factor receptor superfamily member 11B) acts on NRXN3 [Cellinker; PMID 32589946]
FOXA1 (Hepatocyte nuclear factor 3-alpha) regulates transcription of NRXN3 [PAZAR, ReMap, DoRothEA confidence B; PMID 21572391]
FOXP3 (Forkhead box protein P3) regulates transcription of NRXN3 [HTRIdb; PMID 20554955]

Intercellular roles and location: adhesion, cell adhesion, cell surface, cell surface ligand, extracellular, intracellular, ligand, plasma membrane, plasma membrane transmembrane, transmembrane, transmembrane predicted